RANKL-induced actin ring organization in mature OCs
Serum Calcium-decreasing Factor, Caldecrin, Inhibits Receptor Activator of NF-κB Ligand (RANKL)-mediated Ca2+ Signaling and Actin Ring Formation in Mature Osteoclasts via Suppression of Src Signaling Pathway. Mineko Tomomura, et al. J Biol Chem. 2012 May 25;287(22):17963-17974. PMC3365728, FIGURE 9

Model for RANKL-induced actin ring organization in mature OCs. RANKL-RANK binding causes recruitment of TRAF6 to RANK. TRAF6 initiates downstream activation of NF-κB, JNK, ERK, and Akt. TRAF6 also activates c-Src and c-Src·Syk complex localized in integrin and ITAM. Activated Syk phosphorylates PLCγ via SLP-76, which leads to activation of TRPV4 channels and evokes Ca2+ influx. Increased Ca2+ activates Pyk2 and associates with Src, leading to cytoskeletal organization. Caldecrin inhibits TRAF6-mediated c-Src phosphorylation, thereby inhibiting bone resorption regulated by Ca2+ influx and organization of the actin cytoskeleton.

Automatic matches of the figure's words to Homo sapiens gene names (unchecked): TRPV4, SYK, TRAF6, SRC
